Class: G protein-coupled receptor

Ligands:
1. Endogenous: endothelin-1 [EDN1|Edn1|Edn1] (agonist, full agonist; pIC50 7.8-8.5; human; PMID 7647976)
2. Endogenous: endothelin-2 [EDN2] (agonist, full agonist; pIC50 8.2; human; PMID 7647976)
3. Approved drug: ambrisentan (antagonist, selective; pIC50 7.7; human; PMID 15139756)
4. Approved drug: ambrisentan (antagonist, selective; pA2 7.1; human; PMID 15139756)
5. Approved drug: aprocitentan (antagonist; pIC50 8.5; human; PMID 18780830)
6. Approved drug: aprocitentan (antagonist; pA2 6.7; human; PMID 18780830)
7. Approved drug: atrasentan (antagonist, selective; pA2 9.2; human; PMID 8632312)
8. Approved drug: atrasentan (antagonist, selective; pKi 10.5; human; PMID 8632312, 8676339)
9. Approved drug: bosentan (antagonist; pA2 7.2; rat; PMID 8035319)
10. Approved drug: clazosentan (antagonist, selective; pA2 9.5; human; PMID 9399983)
11. Approved drug: clazosentan (antagonist, selective; pKi 9.9; human; PMID 9703472)
12. Approved drug: macitentan (antagonist, selective; pIC50 9.3; human; PMID 22862294)
13. Approved drug: sitaxsentan (antagonist, selective; pA2 8.0; human; PMID 9171878)
14. Approved drug: sparsentan (antagonist, selective; pKi 8.0; human; PMID 16220969)
15. [125I]ET-1 (human, mouse, rat) (agonist, full agonist; pKd 9.1-10.5; human; PMID 7620699, 8355464, 7524189)
16. [125I]ET-2 (human) (agonist, full agonist; pKd 8.9-9.1; human; PMID 8851522)
17. [125I]sarafotoxin S6b (agonist, full agonist; pKd 9.6-9.8; human; PMID 8851522)
18. [18F]ET-1 (human, mouse, rat) (agonist, full agonist; pKd 8.2; human; PMID 12193043)
19. sarafotoxin S6b (agonist, full agonist; pIC50 7.5-8.1; human; PMID 7647976)
20. A-182086 (antagonist; pKi 9.7; human; PMID 12193066)
21. BMS-193884 (antagonist, selective; pKi 8.9; human; PMID 10956219)
22. BQ123 (antagonist, selective; pA2 6.9-7.4; human; PMID 7647976)
23. FR139317 (antagonist, inverse agonist, selective; pIC50 7.3-7.9; human; PMID 7647976)
24. PD-156707 (antagonist, selective; pA2 8.1-9.2; human; PMID 10066864, 9023329)
25. PD-156707 (antagonist, selective; pKd 9.0-9.8; human; PMID 9023329)
26. PD164333 (antagonist; pKd 9.0; human; PMID 9489609)
27. SB209670 (antagonist; pKB 9.4; rat; PMID 8201588)
28. SB234551 (antagonist; pIC50 8.7-9.0; human; PMID 9694916)
29. TAK 044 (antagonist; pA2 8.4; rat; PMID 7780649)
30. [125I]PD151242 (antagonist; pKd 9.0-9.1; human; PMID 8012722)
31. [125I]PD164333 (antagonist; pKd 9.6-9.8; human; PMID 9489609)
32. [3H]BQ123 (antagonist; pKd 8.5; human; PMID 7768260)
33. [3H]S0139 (antagonist; pKd 9.2; human; PMID 9548403)
34. avosentan (antagonist, selective; pIC50 7.3; human)
35. darusentan (antagonist; pKi 8.9; human; PMID 8667356)
36. diosuxentan (antagonist; pIC50 8.9; human)
37. edonentan (antagonist, selective; pKi 11.0; human; PMID 12502366)
38. zibotentan (antagonist, selective; pIC50 8.3; human; PMID 15956965)
39. getagozumab (antibody, antagonist; pKd 8.1; human; PMID 30992315)
40. getagozumab (antibody, antagonist; pIC50 7.4; human; PMID 30992315)

Rank order of potency: endothelin-1 = endothelin-2 > endothelin-3 (Human)
Rank order of potency: endothelin-1 = endothelin-2 > endothelin-3 (Mouse)
Rank order of potency: endothelin-1 = endothelin-2 > endothelin-3 (Rat)

Target: ETA receptor
Family: Endothelin receptors
Genes: human EDNRA; mouse Ednra; rat Ednra